One subsystem of iSynCJ816, a genome-scale metabolic model of Synechocystis sp. PCC 6803: 1 reaction.
The model file names no subsystems; reactions are grouped by the subsystem or pathway that their identifiers have in BiGG, VMH, KEGG or MetaCyc, so a group may be only a fragment of its pathway.

reaction | equation | compartment | EC | gene rule | PMID
2-Phosphoglycolate transport via passive diffusion, glyoxysomal | 2-Phosphoglycolate [peroxisome/glyoxysome] -> 2-Phosphoglycolate [cytosol] | several | - | - | -

Subsystem: Transport, glyoxysome